Regulated entity: dolichyl beta-D-mannosyl phosphate(1-)
Type: small molecule
Organism: Homo sapiens
Identifier: CHEBI:58211

Curated causal relations that act on it:
Glycosylphosphatidylinositol-mannosyltransferase I complex (complex: PIGM, PIGX) down-regulates the quantity of dolichyl beta-D-mannosyl phosphate(1-) (small molecule) by chemical modification.
  Evidence (PMID 15635094; Homo sapiens): Glycosyltransferases that mediate these reactions are ER-resident multitransmembrane proteins with common characteristics, forming a superfamily of >10 enzymes. Here, we report an essential component of glycosylphosphatidylinositol-mannosyltransferase I (GPI-MT-I), which transfers the first of the four mannoses in the GPI-anchor precursors. PIG-X Associates with and Stabilizes PIG-M